Equation: (S)-tetrahydrocolumbamine + reduced [NADPH--hemoprotein reductase] + O2 = (S)-canadine + oxidized [NADPH--hemoprotein reductase] + 2 H2O + H(+)
Participants:
- (S)-tetrahydrocolumbamine: CHEBI:17772; formula C20H23NO4, charge 0; SMILES COc1cc2c(cc1O)[C@@H]1Cc3ccc(OC)c(OC)c3CN1CC2
- reduced [NADPH--hemoprotein reductase]: GENERIC:11964; reactive part FMNH2 (CHEBI:57618)
- O2 [dioxygen]: CHEBI:15379; formula O2, charge 0; SMILES O=O
- (S)-canadine: CHEBI:16592; formula C20H21NO4, charge 0; SMILES COc1ccc2c(c1OC)CN1CCc3cc4c(cc3[C@@H]1C2)OCO4
- oxidized [NADPH--hemoprotein reductase]: GENERIC:11965; reactive part FMN (CHEBI:58210)
- H(+) [hydron]: CHEBI:15378; formula H, charge 1; SMILES [H+]
- 2 x H2O [water]: CHEBI:15377; formula H2O, charge 0; SMILES O
Reaction SMILES (left to right): [H][C@@]12CC3=C(CN1CCC1=C2C=C(O)C(OC)=C1)C(OC)=C(OC)C=C3.CC1=C(C)C=C2C(=C1)NC1=C(NC(=O)NC1=O)N2C[C@H](O)[C@H](O)[C@H](O)COP(=O)([O-])[O-].O=O>>[H][C@@]12CC3=C(CN1CCC1=C/C4=C(\C=C/12)OCO4)C(OC)=C(OC)C=C3.CC1=C(C)C=C2C(=C1)/N=C1/C(=O)[N-]C(=O)N=C1N2C[C@H](O)[C@H](O)[C@H](O)COP(=O)([O-])[O-].[H]O[H].[H]O[H].[H+]
Status: approved, chemically balanced.

Enzymes curated in Swiss-Prot (4 proteins, 4 organisms):
- Argemone mexicana (Mexican prickly poppy): CYP719A13 (B1NF19; experimental; PMID:21094631)
- Coptis japonica (Japanese goldthread): CYP719A1 (Q948Y1; experimental; PMID:12732624)
- Eschscholzia californica (California poppy): CYP719A3 (Q50LH4; experimental; PMID:17250743)
- Papaver somniferum (Opium poppy): CYP719A21 (I3QBP4; physiological direction left-to-right; experimental; PMID:24316226, PMID:27378283)

Literature: PMID:12732624

Enzyme classification: EC 1.14.19.68, (S)-canadine synthase
Gene Ontology function: GO:0047056 (S)-canadine synthase activity
Cross-references: MetaCyc 1.1.3.36-RXN; KEGG R04400
Rhea entry RHEA:21456.
